Rosmarinate (cpd01273) in ModelSEED biochemistry

formula C18H15O8, charge -1, mass 359.0; SMILES O=C(/C=C/c1ccc(O)c(O)c1)O[C@H](Cc1ccc(O)c(O)c1)C(=O)[O-]; InChIKey DOUMFZQKYFQNTF-WUTVXBCWSA-M

Synonyms: (2R)-3-(3,4-dihydroxyphenyl)-2-{[(2E)-3-(3,4-dihydroxyphenyl)prop-2-enoyl]oxy}propanoate; (2R)-O-caffeoyl-3-(3,4-dihydroxyphenyl)lactate; (R)-rosmarinate; Rosmarinic acid; rosmarinic acid; rosmary acid

KEGG C01850; MetaCyc CPD-6981; ChEBI 71493

Formed in:
- Caffeoyl-CoA + 3-(3,4-Dihydroxyphenyl)lactate <=> CoA + Rosmarinate (rxn02420, EC 2.3.1.140)
- NADPH + O2 + H+ + caffeoyl-4'-hydroxyphenyllactate => H2O + NADP + Rosmarinate (rxn24338)
- NADPH + O2 + H+ + 4-coumaroyl-3',4'-dihydroxyphenyllactate => H2O + NADP + Rosmarinate (rxn24340)
- Caffeoyl-CoA + R(+)-3,4-dihydroxyphenyllactate <=> CoA + Rosmarinate (rxn24342, EC 2.3.1.140)
- Rosmarinate [inside] <=> Rosmarinate [outside] (rxn33500)
- O2 + Reduced flavin + caffeoyl-4'-hydroxyphenyllactate <=> H2O + H+ + Rosmarinate + Flavin (rxn43075)
- O2 + Reduced flavin + 4-coumaroyl-3',4'-dihydroxyphenyllactate <=> H2O + H+ + Rosmarinate + Flavin (rxn45232)